This figure presents an integrated summary of thirteen representative therapeutic strategies targeting the WT1 gene in cancer, emphasizing its dual role as an oncogene and an immunogenic target
WT1 gene: a potential therapeutic target for multiple cancer treatment strategies. Tetsuyuki Hirahata, et al. Clin Exp Med. 2025 Oct 31;25(1). PMC12578765, F3

This figure presents an integrated summary of thirteen representative therapeutic strategies targeting the WT1 gene in cancer, emphasizing its dual role as an oncogene and an immunogenic target. Each approach is described at the molecular or cellular level, beginning with WT1 DNA vaccines [190, 191], which activate cytotoxic T lymphocytes against WT1-expressing tumors and stimulate helper T cell responses. Cellular immunotherapies, including dendritic cell (DC) vaccines [68] and T cell receptor-engineered T cell (TCR-T) therapies [200], enhance tumor-specific immune activation. Monoclonal antibodies [104, 194] and bispecific T cell engagers [196, 197] either disrupt WT1-associated signaling pathways or redirect immune effector cells to tumor sites. The figure also presents RNA-based therapies, such as WT1-targeting siRNAs [205, 206] and antisense oligonucleotides, which suppress WT1 expression at the transcriptional or post-transcriptional level. Additionally, CRISPR/Cas9 gene editing [202] offers permanent genomic disruption of oncogenic WT1 alleles. Small molecule inhibitors target downstream effectors of WT1, while epigenetic modulators reverse aberrant gene expression patterns driven by WT1. Collectively, these strategies illustrate how WT1’s biological functions are being leveraged across diverse therapeutic platforms to treat both hematologic and solid tumors

Text mining of the figure suggests these Homo sapiens genes: WT1, APC, BCR, CD4, CD40
